Organism: Homo sapiens
Source: miRTarBase
Content: experimentally tested microRNA to target interactions; genes are those of the organism named

Repressed targets with strong evidence (2):
- SCGB2A1 (secretoglobin family 2A member 1): Luciferase reporter assay, qRT-PCR, Western blotting (site CAUUUCAAUAAACUAACUGCAAA); PMID 31497231
- SNHG20 (small nucleolar RNA host gene 20): Luciferase reporter assay, qRT-PCR, Western blotting (site AGUUUGAUGAUCAUGUAUGAUACUGCAAA); PMID 31497231

Weak evidence from HITS-CLIP, PMID 19536157 (6):
- CEBPD (CCAAT enhancer binding protein delta)
- RILPL1 (Rab interacting lysosomal protein like 1)
- RARS2 (arginyl-tRNA synthetase 2, mitochondrial)
- ZNF549 (zinc finger protein 549)
- ZNF417 (zinc finger protein 417)
- ATXN3 (ataxin 3)

Weak evidence from HITS-CLIP, PMID 22927820 (2):
- ZNF716 (zinc finger protein 716)
- SPRED1 (sprouty related EVH1 domain containing 1)

Weak evidence from HITS-CLIP, PMID 23313552 (38):
- ACOX1 (acyl-CoA oxidase 1)
- ADCY9 (adenylate cyclase 9)
- ADH5 (alcohol dehydrogenase 5 (class III), chi polypeptide)
- BRMS1L (BRMS1 like transcriptional repressor)
- CCDC38 (coiled-coil domain containing 38)
- CCDC77 (coiled-coil domain containing 77)
- CCDC80 (coiled-coil domain containing 80)
- CCNB1 (cyclin B1)
- CNNM3 (cyclin and CBS domain divalent metal cation transport mediator 3)
- COX6B1 (cytochrome c oxidase subunit 6B1)
- CPS1 (carbamoyl-phosphate synthase 1)
- FNIP1 (folliculin interacting protein 1)
- GAPVD1 (GTPase activating protein and VPS9 domains 1)
- GLUL (glutamate-ammonia ligase)
- GNG4 (G protein subunit gamma 4)
- HASPIN (histone H3 associated protein kinase)
- IRAK1BP1 (interleukin 1 receptor associated kinase 1 binding protein 1)
- KLHL30 (kelch like family member 30)
- MED16 (mediator complex subunit 16)
- MOCS3 (molybdenum cofactor synthesis 3)
- MYLK3 (myosin light chain kinase 3)
- OSMR (oncostatin M receptor)
- PDK3 (pyruvate dehydrogenase kinase 3)
- PRR13 (proline rich 13)
- PSD4 (pleckstrin and Sec7 domain containing 4)
- RAB19 (RAB19, member RAS oncogene family)
- RAB33B (RAB33B, member RAS oncogene family)
- SCAI (suppressor of cancer cell invasion)
- SCARF1 (scavenger receptor class F member 1)
- SINHCAF (SIN3-HDAC complex associated factor)
- SLC25A32 (solute carrier family 25 member 32)
- SLC27A1 (solute carrier family 27 member 1)
- STK4 (serine/threonine kinase 4)
- TRUB2 (TruB pseudouridine synthase family member 2)
- ZNF117 (zinc finger protein 117)
- ZNF548 (zinc finger protein 548)
- ZNF749 (zinc finger protein 749)
- ZNF850 (zinc finger protein 850)

Weak evidence from HITS-CLIP, PMID 23706177 (39):
- NCKIPSD (NCK interacting protein with SH3 domain)
- VHLL (VHL like)
- MTX3 (metaxin 3)
- ZNF578 (zinc finger protein 578)
- SCAMP4 (secretory carrier membrane protein 4)
- SCN3B (sodium voltage-gated channel beta subunit 3)
- TMEM154 (transmembrane protein 154)
- JAM2 (junctional adhesion molecule 2)
- INTS7 (integrator complex subunit 7)
- SMS (spermine synthase)
- MCUR1 (mitochondrial calcium uniporter regulator 1)
- NRXN3 (neurexin 3)
- HRH4 (histamine receptor H4)
- MYPN (myopalladin)
- CIITA (class II major histocompatibility complex transactivator)
- DNAH9 (dynein axonemal heavy chain 9)
- PCCB (propionyl-CoA carboxylase subunit beta)
- PRICKLE1 (prickle planar cell polarity protein 1)
- STX2 (syntaxin 2)
- SIAE (sialic acid acetylesterase)
- KATNAL1 (katanin catalytic subunit A1 like 1)
- CEP20 (centrosomal protein 20)
- TVP23C (trans-golgi network vesicle protein 23 homolog C)
- MACC1 (MET transcriptional regulator MACC1)
- HSPA6 (heat shock protein family A (Hsp70) member 6)
- MRO (maestro)
- CEP57L1 (centrosomal protein 57 like 1)
- LRTOMT (leucine rich transmembrane and O-methyltransferase domain containing)
- SCO1 (synthesis of cytochrome C oxidase 1)
- SCRG1 (stimulator of chondrogenesis 1)
- PLAAT3 (phospholipase A and acyltransferase 3)
- ZNF383 (zinc finger protein 383)
- THBS1 (thrombospondin 1)
- PLCXD1 (phosphatidylinositol specific phospholipase C X domain containing 1)
- RLIM (ring finger protein, LIM domain interacting)
- DMAC2L (distal membrane arm assembly component 2 like)
- PRORP (protein only RNase P catalytic subunit)
- COX18 (cytochrome c oxidase assembly factor COX18)
- IBA57 (iron-sulfur cluster assembly factor IBA57)

Weak evidence from HITS-CLIP, PMID 23824327 (26):
AFG2A, CISD3, CKAP4, CNBP, EI24, ESRP1, FAM9C, FNBP1, GAN, GNAI2, KCNJ6, METTL14, MPHOSPH8, PLCXD3, POTED, REL, SBNO1, SCYL3, SIGLEC9, SIX6, SLC24A4, SLC30A10, SLC43A2, ZC3H8, ZNF25,
ZNF566

Weak evidence from HITS-CLIP, PMID 24906430 (1):
TBC1D24

Weak evidence from HITS-CLIP, PMID 27418678 (3):
ACER3, FOXP2, TMEM245

Weak evidence from HITS-CLIP, PMID 28735896 (1):
- NUDCD3 (NudC domain containing 3)

Weak evidence from PAR-CLIP, PMID 20371350 (15):
AP1S3, BACH1, BCL7A, CCR4, CDV3, LMNB1, NBPF12, PARP2, POGK, SKI, SLC28A1, SLC35E2A, SMC4, TRAF6, ZNF786

Weak evidence from PAR-CLIP, PMID 21572407 (24):
ACVR2B ATP13A3 BARHL2 BLOC1S4 CRK DROSHA DUSP14 DUSP28 ENTPD5 FOXC1 KMT2D NCBP3 NCR3LG1 NUP155 OTUD7B PITPNC1 PTGES3L RAB10 RHEBP1 SENP5 SYAP1 YIPF6 ZBTB18 ZNF410

Weak evidence from PAR-CLIP, PMID 22012620 (13):
ALX1 ARL8B CCN1 CCT6A FSIP2 KLRD1 LCOR MTHFD1 TMEM119 TRAF1 VCAM1 YOD1 ZNF71

Weak evidence from PAR-CLIP, PMID 22100165 (1):
- ARK2C (arkadia (RNF111) C-terminal like ring finger ubiquitin ligase 2C)

Weak evidence from PAR-CLIP, PMID 23446348 (28):
- MRPS16 (mitochondrial ribosomal protein S16)
- CDC14B (cell division cycle 14B)
- HAVCR1 (hepatitis A virus cellular receptor 1)
- KCNE3 (potassium voltage-gated channel subfamily E regulatory subunit 3)
- EBNA1BP2 (EBNA1 binding protein 2)
- BMP8A (bone morphogenetic protein 8a)
- GUCD1 (guanylyl cyclase domain containing 1)
- TIGAR (TP53 induced glycolysis regulatory phosphatase)
- OR7D2 (olfactory receptor family 7 subfamily D member 2)
- RAB11B (RAB11B, member RAS oncogene family)
- NPAP1 (nuclear pore associated protein 1)
- PGPEP1 (pyroglutamyl-peptidase I)
- IREB2 (iron responsive element binding protein 2)
- CERT1 (ceramide transporter 1)
- IGF1 (insulin like growth factor 1)
- MXI1 (MAX interactor 1, dimerization protein)
- FAAH (fatty acid amide hydrolase)
- ZNF799 (zinc finger protein 799)
- SMC5 (structural maintenance of chromosomes 5)
- SHC4 (SHC adaptor protein 4)
- PRPS1L1 (phosphoribosyl pyrophosphate synthetase 1 like 1)
- PTBP2 (polypyrimidine tract binding protein 2)
- IRGQ (immunity related GTPase Q)
- STMP1 (short transmembrane mitochondrial protein 1)
- NKRF (NFKB repressing factor)
- ZNF250 (zinc finger protein 250)
- ZNF747 (zinc finger protein 747)
- DFFA (DNA fragmentation factor subunit alpha)

Weak evidence from PAR-CLIP, PMID 23592263 (138):
- ARIH2 (ariadne RBR E3 ubiquitin protein ligase 2)
- MRPS14 (mitochondrial ribosomal protein S14)
- INSIG2 (insulin induced gene 2)
- SLC33A1 (solute carrier family 33 member 1)
- ACTR1A (actin related protein 1A)
- ZNF573 (zinc finger protein 573)
- CARD8 (caspase recruitment domain family member 8)
- ZNF587 (zinc finger protein 587)
- CRLF3 (cytokine receptor like factor 3)
- BTD (biotinidase)
- SVOP (SV2 related protein)
- FADS6 (fatty acid desaturase 6)
- AHR (aryl hydrocarbon receptor)
- TIMM8A (translocase of inner mitochondrial membrane 8A)
- CYP2B6 (cytochrome P450 family 2 subfamily B member 6)
- ZNRF3 (zinc and ring finger 3)
- BMP3 (bone morphogenetic protein 3)
- TMEM184C (transmembrane protein 184C)
- EEF1A1 (eukaryotic translation elongation factor 1 alpha 1)
- PAPOLA (poly(A) polymerase alpha)
- DNAL1 (dynein axonemal light chain 1)
- GUF1 (GTP binding elongation factor GUF1)
- PURB (purine rich element binding protein B)
- NLRP9 (NLR family pyrin domain containing 9)
- SSBP2 (single stranded DNA binding protein 2)
- SEMA6A (semaphorin 6A)
- TAF8 (TATA-box binding protein associated factor 8)
- LGSN (lengsin, lens protein with glutamine synthetase domain)
- KBTBD12 (kelch repeat and BTB domain containing 12)
- MXRA7 (matrix remodeling associated 7)
- TRIM72 (tripartite motif containing 72)
- MDM2 (MDM2 proto-oncogene)
- SRSF1 (serine and arginine rich splicing factor 1)
- AVL9 (AVL9 cell migration associated)
- MIER3 (MIER family member 3)
- ZFX (zinc finger protein X-linked)
- NDRG3 (NDRG family member 3)
- ATP5F1A (ATP synthase F1 subunit alpha)
- NOM1 (nucleolar protein with MIF4G domain 1)
- OTUD4 (OTU deubiquitinase 4)
- MPL (MPL proto-oncogene, thrombopoietin receptor)
- DDX19A (DEAD-box helicase 19A)
- EXOSC2 (exosome component 2)
- CLCC1 (chloride channel CLIC like 1)
- UBE2F (ubiquitin conjugating enzyme E2 F (putative))
- SGPP2 (sphingosine-1-phosphate phosphatase 2)
- IFNLR1 (interferon lambda receptor 1)
- GPRASP3 (G protein-coupled receptor associated sorting protein family member 3)
- CCNF (cyclin F)
- STX7 (syntaxin 7)
- NARF (nuclear prelamin A recognition factor)
- COL8A1 (collagen type VIII alpha 1 chain)
- CCDC125 (coiled-coil domain containing 125)
- FRMD8 (FERM domain containing 8)
- FKBP5 (FKBP prolyl isomerase 5)
- PTPRF (protein tyrosine phosphatase receptor type F)
- IFNAR1 (interferon alpha and beta receptor subunit 1)
- MPLKIP (M-phase specific PLK1 interacting protein)
- ZNF490 (zinc finger protein 490)
- CCSER2 (coiled-coil serine rich protein 2)
- TOR1B (torsin family 1 member B)
- ZBTB8B (zinc finger and BTB domain containing 8B)
- F11R (F11 receptor)
- TPP1 (tripeptidyl peptidase 1)
- TPM3 (tropomyosin 3)
- MYADM (myeloid associated differentiation marker)
- ZNF451 (zinc finger protein 451)
- FAM162A (family with sequence similarity 162 member A)
- CDC5L (cell division cycle 5 like)
- DUSP19 (dual specificity phosphatase 19)
- SMARCD1 (SWI/SNF related BAF chromatin remodeling complex subunit D1)
- FNDC3B (fibronectin type III domain containing 3B)
- CEP97 (centrosomal protein 97)
- HERPUD1 (homocysteine inducible ER protein with ubiquitin like domain 1)
- C3 (complement C3)
- SNRPD1 (small nuclear ribonucleoprotein D1 polypeptide)
- TTLL1 (TTL family tubulin polyglutamylase complex subunit L1)
- GTF2F1 (general transcription factor IIF subunit 1)
- NMNAT1 (nicotinamide nucleotide adenylyltransferase 1)
- LYRM4 (LYR motif containing 4)
- TIPIN (TIMELESS interacting protein)
- GNS (glucosamine (N-acetyl)-6-sulfatase)
- COL12A1 (collagen type XII alpha 1 chain)
- TFDP2 (transcription factor Dp-2)
- ZC3H6 (zinc finger CCCH-type containing 6)
- NT5DC3 (5'-nucleotidase domain containing 3)
- POFUT2 (protein O-fucosyltransferase 2)
- ZNF843 (zinc finger protein 843)
- GNL3L (G protein nucleolar 3 like)
- RDH13 (retinol dehydrogenase 13)
- CYP2C19 (cytochrome P450 family 2 subfamily C member 19)
- SYT7 (synaptotagmin 7)
- GDE1 (glycerophosphodiester phosphodiesterase 1)
- ACOT9 (acyl-CoA thioesterase 9)
- KLF3 (KLF transcription factor 3)
- PLP2 (proteolipid protein 2)
- RPL30 (ribosomal protein L30)
- KIAA1586 (KIAA1586)
- BAZ2B (bromodomain adjacent to zinc finger domain 2B)
- DCPS (decapping enzyme, scavenger)
- RFTN2 (raftlin family member 2)
- PLA2G2C (phospholipase A2 group IIC)
- CERK (ceramide kinase)
- SUMO2 (small ubiquitin like modifier 2)
- RBBP8 (RB binding protein 8, endonuclease)
- CXCL16 (C-X-C motif chemokine ligand 16)
- ATP5MJ (ATP synthase membrane subunit j)
- SLFN12L (schlafen family member 12 like)
- ZNF585B (zinc finger protein 585B)
- ZFAND4 (zinc finger AN1-type containing 4)
- CYP20A1 (cytochrome P450 family 20 subfamily A member 1)
- KRR1 (KRR1 small subunit processome component)
- KCNK6 (potassium two pore domain channel subfamily K member 6)
- GM2A (ganglioside GM2 activator)
- HDGF (heparin binding growth factor)
- SETD3 (SET domain containing 3, actin N3(tau)-histidine methyltransferase)
- RESF1 (retroelement silencing factor 1)
- PHF5A (PHD finger protein 5A)
- TMEM120B (transmembrane protein 120B)
- GXYLT2 (glucoside xylosyltransferase 2)
- DISC1 (DISC1 scaffold protein)
- CDCP1 (CUB domain containing protein 1)
- NECAB3 (N-terminal EF-hand calcium binding protein 3)
- MORN4 (MORN repeat containing 4)
- PFAS (phosphoribosylformylglycinamidine synthase)
- SIKE1 (suppressor of IKBKE 1)
- OTULINL (OTU deubiquitinase with linear linkage specificity like)
- NUFIP2 (nuclear FMR1 interacting protein 2)
- OPA3 (outer mitochondrial membrane lipid metabolism regulator OPA3)
- CCNY (cyclin Y)
- UGGT1 (UDP-glucose glycoprotein glucosyltransferase 1)
- ZSCAN25 (zinc finger and SCAN domain containing 25)
- RHD (Rh blood group D antigen)
- BCAS4 (breast carcinoma amplified sequence 4)
- SACK1B (scaffolding CK1 anchoring protein B)
- DTX3L (deltex E3 ubiquitin ligase 3L)
- MARVELD2 (MARVEL domain containing 2)
- SIGLEC14 (sialic acid binding Ig like lectin 14)

Weak evidence from PAR-CLIP, PMID 24398324 (5):
- CAB39 (calcium binding protein 39)
- CSNK1G3 (casein kinase 1 gamma 3)
- PLEKHF2 (pleckstrin homology and FYVE domain containing 2)
- POFUT4 (protein O-fucosyltransferase 4)
- TXNIP (thioredoxin interacting protein)

Weak evidence from PAR-CLIP, PMID 26701625 (92):
ULK2, TRAPPC2, FAT3, TERF1, TSPYL1, UQCC3, ZNF556, GPAT4, PELP1, FBXW8, C11orf98, BBS5, FOSL2, PDCL3, HCAR1, RAD51L3-RFFL, PRPS1, C17orf75, CD3G, ZNF570, EVI5, SLX4, MAPKAPK5, NONO, TTC9C,
ACBD5, MYO18A, MMACHC, TRIM6, WHAMM, CBS, MTPAP, TNFRSF10A, SLC36A2, KIAA0513, TMEM41B, NGFR, PIGO, ZNF793, RFFL, RBM28, PAPOLG, ODAPH, PRR27, ZYG11A, ATP6V0E1, CRX, MICB, GCM1, SNAPC3,
ZNF835, ZNF726, PHF7, MTMR10, TCTN2, ZNF317, ARPIN, NUGGC, SLC5A5, TYRO3, HP1BP3, LILRA2, FAHD1, WDR5B, ATP8B2, SCML2, CHST1, MRPL44, IGF2R, NPR1, VPS18, AMD1, ARPIN-AP3S2, SPEM1, USP22,
ZSCAN22, ZNF560, SUPT7L, PCNP, NANP, ZBTB3, CCDC127, ZNF584, YWHAZ, ZCCHC4, AP3S2, PCDHB16, PIGW, GEN1, METTL2B, ALG9, PLEKHG5

Weak evidence from PAR-CLIP, PMID 27292025 (218):
NUCB1, PTK6, RAD51, PPIL4, IDE, HSP90B1, ITGAX, GLP2R, PTCD2, ABCG8, L2HGDH, RAB22A, MDH2, FUS, XTBD1, RDH10, ALDOA, TTC22, ZNF619, PLAA, PDK1, BCL10, GNPTAB, ANKMY1, ABCF3,
RANBP6, ZNF35, TRIM45, FAM234B, CHMP1B, RSBN1L, TTC39C, HACE1, MSMO1, GCNT3, SLC25A15, CDK9, TMED4, YY1, RNF11, LPP, SNTB2, SIRT3, ZNF641, FOXP4, ZNF805, TMEM169, ATL2, LIPH, TAT,
RAP2B, LHPP, PPM1K, ARPP19, TXNDC15, GJC1, ATP1B4, DNTTIP2, ARL5A, PDZD8, KCNE4, MPZL3, UTP11, DENND2C, MRRF, FCRL2, RGS9BP, WFDC8, CRCP, RASA4, CDR1, RNF125, RBMS2, NAA30, DSN1,
SCD5, VPS53, ABCF1, SFXN3, FBXO47, BRIP1, SRSF7, BKGD, FLCN, CBFA2T2, LILRA5, MRPS21, RBSN, MRPS23, TNNI1, TMEM44, FAM241A, ZNF280C, AQP6, CCPG1, FBXO48, CA6, OCIAD2, HAUS3, MAST3,
MYOM2, HSD17B12, SLC12A8, TACO1, LIPG, CEP43, BLOC1S5, NUDT19, TMEM33, FBXW2, SLC30A7, GNPTG, KLF2, LPIN3, BNIP2, DOCK11, USP1, VENTX, COLCA1, NKAP, PLXNA3, SPCS3, LAT2, BPNT1, PTGR2,
CAD, C6orf132, C1GALT1C1, GARIN1A, BTLA, DNAJC22, TRMO, ASPA, ZNF141, ATF7IP, MED29, SPATS2L, CLN8, CYTH2, SMIM19, GGCX, MED17, SDHAF1, GPALPP1, TANK, ESF1, AGAP9, EEF2K, KNL1, HELZ,
TBCCD1, NCAPG2, MAN1C1, H2AC11, PPP1R12B, IMP4, LYZ, RTL8C, GTF3C6, HOMEZ, PTDSS2, OPRK1, ETV7, ARGFX, CYP8B1, RPL18A, ATP6V0A2, ADA2, LAX1, CYP7B1, DCPH1, TMPRSS12, HECW2, MMS22L, LEPROT,
TATDN3, CHP1, TMEM91, SLC10A6, DMKN, TRPV1, FECH, EFCAB11, FEM1A, STYX, MAGI3, POLR3K, FZD4, TRPM6, PKNOX1, ESCO2, APOBEC3F, ULBP3, ZFP42, SLC25A16, GTPBP3, CAND1, FOXK1, TGIF1, STAT2,
PEAK3, TXNL4B, GDPGP1, ADSL, POP5, MRNIP, CPM, TMEM170A, DENND6B, KIF3A, ZDHHC24, MCM9, SSR1, TGS1, PPIL6, LPAR2, IHO1, SFXN2

microRNA: hsa-miR-6516-5p
